ZBTB20: pathway-derived functional interactions
Reactome functional interaction network. Organism: Homo sapiens.

ZBTB20 is acted on by [expression control] CTCF, RAD21.